cancer procoagulant
EC 3.4.22.26
Class: Hydrolases > Acting on peptide bonds (peptidases) > Cysteine endopeptidases

Reaction:
* Specific cleavage of Arg!Ile bond in Factor X to form Factor Xa

Comment:
* Apparently produced only by malignant and fetal cells

History:
* EC 3.4.22.26 created 1992

References:
* Falanga A and Gordon SG. Isolation and characterization of cancer procoagulant: a cysteine proteinase from malignant tissue. Biochemistry 24:5558-67 (1985) PMID:3935163
* Falanga A et al. Inhibition of cancer procoagulant by peptidyl diazomethyl ketones and peptidyl sulfonium salts. Thromb Res 54:389-98 (1989) PMID:2772865
